# microRNA 345
KEGG ortholog K17375
Symbol: MIR345

[Pathways]
  MicroRNAs in cancer (map05206)

[Functional classification]
  KEGG Orthology (KO) > Brite Hierarchies > RNA family > Non-coding RNAs
  Non-coding RNAs > Other eukaryotic RNA > Micro RNA

[Genes in model organisms]
  Homo sapiens (human): MIR345
  Mus musculus (house mouse): Mir345
  Rattus norvegicus (rat): Mir345

[References]
  Tang JT et al. MicroRNA 345, a methylation-sensitive microRNA is involved in cell proliferation and invasion in human colorectal cancer. Carcinogenesis 32:1207-15 (2011) PMID:21665895
